Roxarsone
Gallus gallus, Comparative Toxicogenomics Database, MeSH D012406

Roxarsone results in increased expression of protein:
- ACO1, C8B, MRT4, MYH2, PGRMC2, PLCXD1, PSAP, TGFBR1 (PMID 21652273)

Roxarsone results in decreased expression of protein:
- ATP6V1G1, CEP192, HNRNPD, KPNA3, KPNA4, RAB18, USP25, ZFAND3 (PMID 21652273)

Roxarsone results in increased expression of mRNA:
- CEP192, GAB1, HES1, KMT5B, NFIL3, RFXANK, RPL10A, SLC35E2B (PMID 23155029)

Roxarsone results in decreased expression of mRNA:
- C2H6ORF52, CLEC16A, FAM53A, FKBP9, IPO9, PDK4, TMEM183A (PMID 23155029)
